ATRX (alpha thalassemia/mental retardation syndrome X-linked)
Signalling relations curated in SPIKE. Organism: Homo sapiens.

- Member of: PML-NB  (complex)
- Upstream: ATM regulates (effect not stated) ATRX by phosphorylation. Shelly [Matsuoka 2007, PMID 17525332]
- Downstream: ATRX activates (+) HR [Restle 2005, PMID 15806145]
- Interacts with: NEK1 (Y2H) [PMID 17145710]; CCSER2 (Y2H) [PMID 16169070, 17145710]; PTN (IP) [PMID 16169070, 16713569]; PTPN4 (IP) [PMID 16169070]; CEP126 (Y2H) [PMID 16169070, 17145710]; EIF4A2 (IP) [PMID 17353931]; ZNF512B (Y2H) [PMID 15231748]; LUC7L2 (IP) [PMID 16169070]